A KEGG ortholog group

Reactions catalysed:
ATP + Propanoyl-CoA + HCO3- <=> ADP + Orthophosphate + (S)-Methylmalonyl-CoA (R01859)

Pathways:
Valine, leucine and isoleucine degradation (map00280)
Glyoxylate and dicarboxylate metabolism (map00630)
Propanoate metabolism (map00640)
Metabolic pathways (map01100)
Biosynthesis of secondary metabolites (map01110)
Microbial metabolism in diverse environments (map01120)
Carbon metabolism (map01200)

Modules:
Ethylmalonyl pathway (M00373)
Propanoyl-CoA metabolism, propanoyl-CoA => succinyl-CoA (M00741)

Diseases:
Propionic acidemia (H00175)
Secondary hyperammonemia (H01400)

Functional classification:
Enzymes > 6. Ligases > 6.4  Forming carbon-carbon bonds > 6.4.1  Ligases that form carbon-carbon bonds (only sub-subclass identified to date) > 6.4.1.3  propionyl-CoA carboxylase

This ortholog is propionyl-CoA carboxylase alpha subunit.
KEGG ortholog K01965
Symbol: PCCA, pccA
EC: 6.4.1.3

Genes in model organisms:
Homo sapiens (human): PCCA
Mus musculus (house mouse): Pcca
Caenorhabditis elegans (nematode): pcca-1
Rattus norvegicus (rat): Pcca
Danio rerio (zebrafish): pcca

Cross-references:
COG: COG4770
GO: 0004658

References:
Stankovics J and Ledley FD. Cloning of functional alpha propionyl CoA carboxylase and correction of enzyme deficiency in pccA fibroblasts. Am J Hum Genet 52:144-51 (1993) PMID:8434582
Huang CS et al. Crystal structure of the alpha(6)beta(6) holoenzyme of propionyl-coenzyme A carboxylase. Nature 466:1001-5 (2010) doi:10.1038/nature09302
